EC 1.1.1.51: 3(or 17)beta-hydroxysteroid dehydrogenase (BRENDA) (part 4 of 4)

Mansour, M.F.; Pelletier, M.; Boulet, M.-M.; Mayrand, D.; Brochu, G.; Lebel, S.; Poirier, D.; Fradette, J.; Cianflone, K.; Luu-The, V.; Tchernof, A. Oxidative activity of 17beta-hydroxysteroid dehydrogenase on testosterone in male abdominal adipose tissues and cellular localization of 17beta-HSD type 2 (2015), Mol. Cell. Endocrinol., 414, 168-176.
Organisms: Homo sapiens
Natural substrates and products: testosterone + NAD(P)+ -> androstenedione + NAD(P)H + H+
Inhibitors (-): EM-919 (a 17beta-HSD type 2 inhibitor)
Function: physiological function (conversion of testosterone to 4-dione detected in abdominal adipose tissue is caused by 17beta-HSD type 2 which is localized in the vasculature of the adipose compartment)
Source tissue: adipocyte (real-time RT-PCR expression 17beta-HSD type 2 analysis); adipose tissue (male abdominal, 17beta-HSD type 2 is localized in the vasculature of the adipose compartment, real-time RT-PCR expression analysis); preadipocyte (real-time RT-PCR expression 17beta-HSD type 2 analysis)
Cloning: gene HSD17B2, quantitative real-time RT-PCR enzyme expression analysis
Names used: 17beta-HSD type 2; 17beta-hydroxysteroid dehydrogenase

Li, T.; Stephen, P.; Zhu, D.W.; Shi, R.; Lin, S.X. Crystal structures of human 17beta-hydroxysteroid dehydrogenase type 1 complexed with estrone and NADP+ reveal the mechanism of substrate inhibition (2019), FEBS J., 286, 2155-2166 .
Organisms: Homo sapiens
Protein: HSD17B1 (P14061)
Inhibitors (-): estrone (substrate inhibition)
Function: metabolism (the enzyme catalyses the last step in estrogen activation); physiological function (the enzyme is involved in estrogen-dependent diseases)
Source tissue: ovary (the enzyme is primarily expressed in the placenta and ovarian granulose cells); placenta (the enzyme is primarily expressed in the placenta and ovarian granulose cells)
Crystal structure: hanging-drop vapour diffusion method at 27°C, crystallization of the enzyme in complex with estrone and NADP+. His221 is the key residue responsible for the reorganization and stabilization of the reversely bound estrone, leading to the formation of a dead end complex, which exists widely in NADP(H)-preferred enzymes for the regulation of their enzymatic activity
Cloning: expression in Sf9 insect cells
Names used: 17beta-HSD1; 17beta-hydroxysteroid dehydrogenase type 1

Suzuki, H.; Ozaki, Y.; Gen, K.; Kazeto, Y. Japanese eel retinol dehydrogenases 11/12-like are 17-ketosteroid reductases involved in sex steroid synthesis (2021), Gen. Comp. Endocrinol., 305, 113685 .
Organisms: Anguilla japonica
Cofactors: NADP+; NADPH
Function: evolution (all three proteins (Rdh11/12-like 1-3) include conserved signatures of the SDR family, such as cofactor binding (TGXXXGXG), the catalytic mechanism (YXXXK), and the structural integrity (NVG or NAG) patterns. Japanese eel Rdh11/12-like 1 clusters with piscine Rdh11 and Rdh12, but the cluster is formed outside that of mammalian Rdh11 and Rdh12. In contrast, Rdh11/12-like 2 and Rdh11/12-like 3 form a clade with putative European eel Rdh11s and Rdh12s outside that of mammalian and piscine Rdh11/Rdh12); physiological function (Japanese eel retinol dehydrogenases 11/12-like 1-3 (Rdh11/12-like 1-3, EC 1.1.1.300) are 17-oxosteroid reductases involved in sex steroid synthesis. Catalysis of the conversion of A4 to T and E1 to E2 is performed by recombinant Rdh11/12-like 1)
Expression: recombinant equine gonadotropins (reFSH and reLH) and 11-oxotestosterone (11KT) have no effects on the expression of rdh11/12-like transcripts in the testis
Source tissue: brain; eye; germ cell; hypophysis; Leydig cell; quantitative RT-PCR expression analysis, expression pattern in different tissues. The pituitary and parts of brain and testis are the predominant sources of rdh11/12-like 1 transcript, while rdh11/12-like 2 mRNA is mostly detected in pituitary, parts of the brain, eye, and testis. Expression of rdh11/12-like 3, on the other hand, is ubiquitous across the tissues analyzed; Sertoli cell; testis (Leydig cells, Sertoli cells, and germ cells: rdh11/12-like 1 and rdh11/12-like 3 transcripts are detected in all three fractions with no significant differences in expression level among the different fractions. In contrast, rdh11/12-like 2 mRNA is detected only in the germ cell fraction)
Cloning: gene rdh11, cloning of Rdh11/12-like 1-3 variants on the basis of template coding region of human rdh11 cDNA, DNA and amino acid determination and analysis, genetic structure, and quantitative RT-PCR expression analysis, sequence comparisons, recombinant expression of Rdh11/12-like 1 in HEK-293T cells resulting in no significant activity in conversion of T to A4 or E2 to E1 compared to the mock control
Names used: see also EC 1.1.1.300; RDH11; Rdh11/12-like 1; Rdh11/12-like 2; Rdh11/12-like 3; retinol dehydrogenases 11-like

Fernández-Cabezón, L.; Galán, B.; García, J. Engineering Mycobacterium smegmatis for testosterone production (2017), Microb. Biotechnol., 10, 151-161 .
Organisms: Comamonas testosteroni, Comamonas testosteroni ATCC 11996, Curvularia lunata
Protein: P19871 [Comamonas testosteroni, Comamonas testosteroni ATCC 11996]
Natural substrates and products: androst-4-ene-3,17-dione + NADPH + H+ -> testosterone + NADP+ [Curvularia lunata, Comamonas testosteroni, Comamonas testosteroni ATCC 11996]
Application: synthesis (engineering Mycobacterium smegmatis for testosterone production. Mycobacterium smegmatis is an excellent chassis to develop biotechnological processes for the biotransformation of sterols and their derivatives into valuable pharmaceutical compounds. Overexpression of the gene encoding microbial 17beta-hydroxysteroid: NADP 17-oxidoreductase, from the bacterium Comamonas testosteroni. The host strains are Mycobacterium smegmatis wild type and a genetic engineered androst-4-ene-3,17-dione producing mutant. The recombinant strains are able to produce testosterone from androst-4-ene-3,17-dione and/or from sterols with high yields) [Comamonas testosteroni]; synthesis (engineering Mycobacterium smegmatis for testosterone production. Mycobacterium smegmatis is an excellent chassis to develop biotechnological processes for the biotransformation of sterols and their derivatives into valuable pharmaceutical compounds. Overexpression of the gene encoding microbial 17beta-hydroxysteroid: NADP 17-oxidoreductase, from the fungus Cochliobolus lunatus. The host strains are Mycobacterium smegmatis wild type and a genetic engineered androst-4-ene-3,17-dione producing mutant. The recombinant strains are able to produce testosterone from androst-4-ene-3,17-dione and/or from sterols with high yields) [Curvularia lunata]
Names used: 17beta-HSD [Curvularia lunata]; 17beta-hydroxysteroid: NADP 17-oxidoreductase [Curvularia lunata, Comamonas testosteroni]; 3beta/17beta-HSD [Comamonas testosteroni]

Aka, J.; Calvo, E.; Lin, S. Estradiol-independent modulation of breast cancer transcript profile by 17beta-hydroxysteroid dehydrogenase type 1 (2017), Mol. Cell. Endocrinol., 439, 175-186 .
Organisms: Homo sapiens
Protein: HSD17B1 (P14061)
Function: malfunction (knockdown of 17beta-HSD1 gene, HSD17B1, modulates the transcript profile of the hormone-dependent breast cancer cell line T47D, T47D, with 105 genes regulated 1.5 fold or higher in estradiol-independent manner); malfunction (knockdown of 17beta-HSD1 gene, HSD17B1, modulates the transcript profile of the hormone-dependent breast cancer cell line T47D, with 105 genes regulated 1.5fold or higher in estradiol-independent manner. Genes that are primarily involved in the cell cycle progression, such as the cyclin A2 gene, CCNA2, are generally down-regulated whereas genes involved in apoptosis and cell death, including the pro-apoptotic gene XAF1, IFIH1 and FGF12, are upregulated by 17beta-HSD1 knockdown); physiological function (17beta-HSD1 may be involved in oncogenesis by favoring antiapoptosis pathway in breast cancer cells); physiological function (the enzyme 17beta-HSD1 may be involved in oncogenesis by favoring antiapoptosis pathway in breast cancer cells and correborates with its previously shown role in increasing breast cancer cell proliferation. The gene regulation occurring in steroid-deprived conditions shows that 17beta-HSD1 can modulate endogenous gene expression in steroid-independent manners); physiological function (the enzyme increases breast cancer cell proliferation via a dual effect on 17-beta-estradiol and 5alpha-dihydrotestosterone levels and impacts gene expression and protein profile of breast cancer cells cultured in 17-beta-estradiol-contained medium)
Source tissue: breast cancer cell
Names used: 17beta-HSD1; 17beta-hydroxysteroid dehydrogenase type 1

Salah, M.; Abdelsamie, A.S.; Frotscher, M. Inhibitors of 17?-hydroxysteroid dehydrogenase type 1, 2 and 14 Structures, biological activities and future challenges (2019), Mol. Cell. Endocrinol., 489, 66-81 .
Organisms: Homo sapiens
Protein: HSD17B1 (P14061)
Natural substrates and products: estrogenic estrone + NAD(P)H + H+ -> 17beta-estradiol + NAD(P)+ (the product 17beta-estradiol plays a central role in the etiology of estrogen dependent diseases)
Substrates and products: estrone + NAD(P)H + H+ -> 17beta-estradiol + NAD(P)+
Inhibitors (-): 17beta-HSD1 and 17beta-HSD2 inhibitor structures and their biological activities are reviewed
Names used: 17beta-HSD1; 17beta-hydroxysteroid dehydrogenase type 1

Hilborn, E.; Stal, O.; Jansson, A. Estrogen and androgen-converting enzymes 17beta-hydroxysteroid dehydrogenase and their involvement in cancer with a special focus on 17beta-hydroxysteroid dehydrogenase type 1, 2, and breast cancer (2017), Oncotarget, 8, 30552-30562 .
Organisms: Homo sapiens
Protein: HSD17B1 (P14061)
Substrates and products: dehydroepiandrosterone + NAD(P)H + H+ -> androstendiol + NAD(P)+; estrone + NAD(P)H + H+ -> 17beta-estradiol + NAD(P)+
Function: drug target (the ratio of HSD17B1 to HSD17B2 is a good indicator of tamoxifen treatment benefit, as post-menopausal patients with tumors expressing a high HSD17B1/HSD17B2 protein ratio have less benefit from tamoxifen treatment); physiological function (the expression of 17beta-hydroxysteroid dehydrogenase 1 and 2 alone and in combination predicts outcome of patients with breast cancer)
Expression: up-regulated (in non-small cell lung cancer (NSCLC) the expression of HSD17B1 is increased as compared with healthy tissue)
Application: diagnostics (a high HSD17B1 to HSD17B2 ratio, as well as high HSD17B1 on its own is associated with worse prognosis and increased risk of recurrence in patients with ERalpha-positive tumors. An increased copy number of the HSD17B1 gene is correlated with decreased breast cancer survival)
Names used: 17beta-HSD1; 17beta-hydroxysteroid dehydrogenase type 1

Hilborn, E.; Stal, O.; Alexeyenko, A.; Jansson, A. The regulation of hydroxysteroid 17beta-dehydrogenase type 1 and 2 gene expression in breast cancer cell lines by estradiol, dihydrotestosterone, microRNAs, and genes related to breast cancer (2017), Oncotarget, 8, 62183-62194 .
Organisms: Homo sapiens
Protein: HSD17B1 (P14061)
Function: metabolism (HSD17B1 is controlled by estradiol, dihydrotestosterone, and miRNAs, as well as modulated by several breast cancer related genes)
Expression: down-regulated (estradiol negatively regulates HSD17B1 in breast cancer cell lines. Dihydrotestosterone has a primarily reductive impact on HSD17B1 expression); down-regulated (GREB1 downregulation suppresses HSD17B1); down-regulated (miRNA-1304-3p reduces HSD17B1 expression); down-regulated (miRNA-210 and miRNA-7-5p have up- and down-regulatory effect); up-regulated (downregulation of CX3CL1, EPHB6, and TP63 increases HSD17B1 and HSD17B2 expression); up-regulated (miRNA-17 upregulates HSD17B1); up-regulated (miRNA-210 and miRNA-7-5p have up- and down-regulatory effect)
Source tissue: breast cancer cell line
Names used: HSD17B1

Emanuelsson, I.; Almokhtar, M.; Wikvall, K.; Groenbladh, A.; Nylander, E.; Svensson, A.L.; Fex Svenningsen, A.; Norlin, M. Expression and regulation of CYP17A1 and 3?-hydroxysteroid dehydrogenase in cells of the nervous system Potential effects of vitamin D on brain steroidogenesis (2018), Neurochem. Int., 113, 46-55 .
Organisms: Rattus norvegicus
Natural substrates and products: 17alpha-hydroxypregnenolone + NAD(P)H + H+ -> 17alpha-hydroxyprogesterone + NAD(P)+; dehydroepiandrosterone + NAD(P)H + H+ -> androstenedione + NAD(P)+
Function: metabolism (the enzyme is important in all basic steroidogenic pathways)
Expression: down-regulated (3beta-HSD is suppressed by vitamin D, about 20% at the enzyme activity level and 60% at the mRNA level)
Source tissue: astrocyte (major site for expression)
Names used: 3beta-HSD; 3beta-hydroxysteroid dehydrogenase